Kholodenko2000 - Ultrasensitivity and negative feedback bring oscillations in MAPK cascade (BioModels BIOMD0000000010)

Organism: Xenopus laevis
Publication: PMID 10712587
Annotated as: GO:0000165, Reactome REACT_634

Kholodenko2000 - Ultrasensitivity and negative feedback bring oscillations in MAPK cascade
The combination of ultrasensitivity and negative feedback bring sustained oscillations in the mitogen-activated protein kinase cascades.
This model is described in the article:
Negative feedback and ultrasensitivity can bring about oscillations in the mitogen-activated protein kinase cascades.
Kholodenko BN
Eur. J. Biochem. 2000; 267(6):1583-8
Abstract:
Functional organization of signal transduction into protein phosphorylation cascades, such as the mitogen-activated protein kinase (MAPK) cascades, greatly enhances the sensitivity of cellular targets to external stimuli. The sensitivity increases multiplicatively with the number of cascade levels, so that a tiny change in a stimulus results in a large change in the response, the phenomenon referred to as ultrasensitivity. In a variety of cell types, the MAPK cascades are imbedded in long feedback loops, positive or negative, depending on whether the terminal kinase stimulates or inhibits the activation of the initial level. Here we demonstrate that a negative feedback loop combined with intrinsic ultrasensitivity of the MAPK cascade can bring about sustained oscillations in MAPK phosphorylation. Based on recent kinetic data on the MAPK cascades, we predict that the period of oscillations can range from minutes to hours. The phosphorylation level can vary between the base level and almost 100% of the total protein. The oscillations of the phosphorylation cascades and slow protein diffusion in the cytoplasm can lead to intracellular waves of phospho-proteins.


Species
- Mos: symbol MKKK; initial 90; UniProt P09560 raf1
- Mos-P: symbol MKKK_P; initial 10; UniProt P09560 raf1
- Mek1: symbol MKK; initial 280; UniProt Q05116 map2k1
- Mek1-P: symbol MKK_P; initial 10; UniProt Q05116 map2k1
- Mek1-PP: symbol MKK_PP; initial 10; UniProt Q05116 map2k1
- Erk2: symbol MAPK; initial 280; UniProt P26696 mapk1
- Erk2-P: symbol MAPK_P; initial 10; UniProt P26696 mapk1
- Erk2-PP: symbol MAPK_PP; initial 10; UniProt P26696 mapk1

Reactions
1. MAPKKK activation: Mos => Mos-P
   modifier: Erk2-PP (lowers the rate)
   rate = uVol * V1 * MKKK / ((1 + (MAPK_PP / Ki)^n) * (K1 + MKKK))
   with V1 = 2.5, Ki = 9, n = 1, K1 = 10
   Reactome REACT_525, EC 2.7.11.1, GO:0000185, GO:0008349
2. MAPKKK inactivation: Mos-P => Mos
   rate = uVol * V2 * MKKK_P / (KK2 + MKKK_P)
   with V2 = 0.25, KK2 = 8
   EC 3.1.3.16, GO:0051390, GO:0006470
3. phosphorylation of MAPKK: Mek1 => Mek1-P
   modifier: Mos-P (raises the rate)
   rate = uVol * k3 * MKKK_P * MKK / (KK3 + MKK)
   with k3 = 0.025, KK3 = 15
   Reactome REACT_614, EC 2.7.11.25, GO:0004709, GO:0006468
4. phosphorylation of MAPKK-P: Mek1-P => Mek1-PP
   modifier: Mos-P (raises the rate)
   rate = uVol * k4 * MKKK_P * MKK_P / (KK4 + MKK_P)
   with k4 = 0.025, KK4 = 15
   Reactome REACT_614, EC 2.7.11.25, GO:0000186, GO:0006468, GO:0004709
5. dephosphorylation of MAPKK-PP: Mek1-PP => Mek1-P
   rate = uVol * V5 * MKK_PP / (KK5 + MKK_PP)
   with V5 = 0.75, KK5 = 15
   EC 3.1.3.16, GO:0006470, GO:0051389
6. dephosphorylation of MAPKK-P: Mek1-P => Mek1
   rate = uVol * V6 * MKK_P / (KK6 + MKK_P)
   with V6 = 0.75, KK6 = 15
   EC 3.1.3.16, GO:0006470
7. phosphorylation of MAPK: Erk2 => Erk2-P
   modifier: Mek1-PP (raises the rate)
   rate = uVol * k7 * MKK_PP * MAPK / (KK7 + MAPK)
   with k7 = 0.025, KK7 = 15
   Reactome REACT_136, Reactome REACT_2247, EC 2.7.12.2, GO:0004708, GO:0006468
8. phosphorylation of MAPK-P: Erk2-P => Erk2-PP
   modifier: Mek1-PP (raises the rate)
   rate = uVol * k8 * MKK_PP * MAPK_P / (KK8 + MAPK_P)
   with k8 = 0.025, KK8 = 15
   Reactome REACT_136, Reactome REACT_2247, EC 2.7.12.2, GO:0006468, GO:0004708, GO:0000187
9. dephosphorylation of MAPK-PP: Erk2-PP => Erk2-P
   rate = uVol * V9 * MAPK_PP / (KK9 + MAPK_PP)
   with V9 = 0.5, KK9 = 15
   EC 3.1.3.16, GO:0000188, GO:0006470
10. dephosphorylation of MAPK-P: Erk2-P => Erk2
   rate = uVol * V10 * MAPK_P / (KK10 + MAPK_P)
   with V10 = 0.5, KK10 = 15
   EC 3.1.3.16, GO:0006470